Relations of Homo sapiens KIFC1 in PhosphoSitePlus, through Pathway Commons

KIFC1 has its phosphorylation controlled by ATM [PMID 21712546, 21851590, 23186163, 23312004, 23749302, 23911959 and 5 more]; ATR [PMID 21712546, 21851590, 23186163, 23312004, 23749302, 23911959 and 5 more]; CDK1 [PMID 18669648, 19691289, 20068230, 20068231, 20860994, 21406692 and 18 more]; CHEK1 [PMID 21712546, 21851590, 23186163, 23312004, 23749302, 23911959 and 5 more].